MNXR104540: Succinate-semialdehyde dehydrogenase (NAD)

Reaction: NADH + 2 H(+) + succinate = succinate semialdehyde + NAD(+) + H2O
Mass and charge balanced.
Compounds:
- NADH (MNXM10; chebi:57945), C21H27N7O14P2, charge -2, SMILES NC(=O)C1=CN([C@@H]2O[C@H](COP(=O)([O-])OP(=O)([O-])OC[C@H]3O[C@@H](N4C=NC5=C4N=CN=C5N)[C@H](O)[C@@H]3O)[C@@H](O)[C@H]2O)C=CC1
- H(+) (MNXM1; mnx:PROTON), H, charge 1, SMILES [H+]
- succinate (MNXM25; chebi:30031), C4H4O4, charge -2, SMILES O=C([O-])CCC(=O)[O-]
- succinate semialdehyde (MNXM172; chebi:57706), C4H5O3, charge -1, SMILES O=CCCC(=O)[O-]
- NAD(+) (MNXM8; chebi:57540), C21H26N7O14P2, charge -1, SMILES NC(=O)C1=CC=C[N+]([C@@H]2O[C@H](COP(=O)([O-])OP(=O)([O-])OC[C@H]3O[C@@H](N4C=NC5=C4N=CN=C5N)[C@H](O)[C@@H]3O)[C@@H](O)[C@H]2O)=C1
- H2O (WATER; mnx:WATER), H2O, charge 0, SMILES [H]O[H]
EC numbers: 1.2.1.16 (succinate-semialdehyde dehydrogenase [NAD(P)(+)]); 1.2.1.24 (succinate-semialdehyde dehydrogenase (NAD(+))); 1.2.1.26 (2,5-dioxovalerate dehydrogenase); 1.2.1.3 (aldehyde dehydrogenase (NAD(+))); 1.2.1.79 (succinate-semialdehyde dehydrogenase (NADP(+))); 1.2.1.88 (L-glutamate gamma-semialdehyde dehydrogenase)

The same reaction in each source database:
- BiGG SSALx (Succinate-semialdehyde dehydrogenase (NAD)): 2 H+ + Nicotinamide adenine dinucleotide - reduced + Succinate = H2O H2O + Nicotinamide adenine dinucleotide + Succinic semialdehyde
- BiGG SSALxm (Succinate-semialdehyde:NAD+ oxidoreductase, mitochondria): 2 H+ + Nicotinamide adenine dinucleotide - reduced + Succinate = H2O H2O + Nicotinamide adenine dinucleotide + Succinic semialdehyde
- BiGG SSNOh (Succinate-semialdehyde:NAD+ oxidoreductase, chloroplast): 2 H+ + Nicotinamide adenine dinucleotide - reduced + Succinate = H2O H2O + Nicotinamide adenine dinucleotide + Succinic semialdehyde
- KEGG R00713 (succinate-semialdehyde:NAD+ oxidoreductase): Succinate semialdehyde + NAD+ + H2O <=> Succinate + NADH + H+
- MetaCyc SUCCINATE-SEMIALDEHYDE-DEHYDROGENASE-RXN: succinate semialdehyde + H2O + NAD+ => succinate + NADH + 2 H+
- Rhea 13217: succinate semialdehyde + NAD(+) + H2O = succinate + NADH + 2 H(+)
- SABIO-RK 1085: NAD+ + H2O + Succinate semialdehyde = NADH + H+ + Succinate
- ModelSEED rxn00508 (Succinate-semialdehyde:NAD+ oxidoreductase; R00713; Succinate-semialdehyde dehydrogenase; succinate semialdehyde dehydrogenase (NAD+); succinate semialdehyde:NAD+ oxidoreductase; succinate-semialdehyde dehydrogenase (NAD); succinate-semialdehyde dehydrogenase (NAD+); succinate-semialdehyde:NAD+ oxidoreductase; succinic semialdehyde dehydrogenase (NAD+); succinyl semialdehyde dehydrogenase (NAD+)): H2O + NAD + 4-Oxobutanoate = NADH + Succinate + 2 H+
- ModelSEED rxn27251 (succinic semialdehyde dehydrogenase (NAD+); SUCCINATE-SEMIALDEHYDE-DEHYDROGENASE-RXN.m; Succinate-semialdehyde dehydrogenase; Succinate-semialdehyde:NAD+ oxidoreductase; succinate semialdehyde dehydrogenase (NAD+); succinate semialdehyde:NAD+ oxidoreductase; succinate-semialdehyde dehydrogenase (NAD); succinate-semialdehyde dehydrogenase (NAD+); succinate-semialdehyde:NAD+ oxidoreductase; succinyl semialdehyde dehydrogenase (NAD+)): H2O + NAD + 4-Oxobutanoate = NADH + Succinate + 2 H+
- ModelSEED rxn31894 (Succinate-semialdehyde dehydrogenase; Succinate-semialdehyde:NAD+ oxidoreductase; rxn1548_p; succinate semialdehyde dehydrogenase (NAD+); succinate semialdehyde:NAD+ oxidoreductase; succinate-semialdehyde dehydrogenase (NAD); succinate-semialdehyde dehydrogenase (NAD+); succinate-semialdehyde:NAD+ oxidoreductase; succinic semialdehyde dehydrogenase (NAD+); succinyl semialdehyde dehydrogenase (NAD+)): H2O + NAD + 4-Oxobutanoate = NADH + Succinate + 2 H+
- VMH SSALxr: Water + Nicotinamide adenine dinucleotide + Succinic semialdehyde => 2 h + Nicotinamide adenine dinucleotide - reduced + Succinate
- VMH r0178: Water + Nicotinamide adenine dinucleotide + Succinic semialdehyde => 2 h + Nicotinamide adenine dinucleotide - reduced + Succinate
